Relations of Homo sapiens DVL2 in INOH, through Pathway Commons
These relations were computed from reaction records, so a cited paper may support only one of the underlying steps. Where INOH names a whole class, such as kinases, every member is listed, tested or not.

DVL2 has its phosphorylation controlled by CSNK1E [PMID 10517632, 10656974, 17244647, 19276368, 22609948, 29426949 and 2 more].
DVL2 has its state changed by CSNK1E [PMID 10517632, 10535959, 10656974, 11425858, 11818547, 12556519 and 8 more].